Reaction: N-Acetyl-L-m-tyrosine (MNXM168464) + methanol (MNXM729799) = N-Acetyl-L-m-tyrosine methyl ester (MNXM168465) + H2O (WATER)
Not balanced or not checked.
Compounds:
- N-Acetyl-L-m-tyrosine (MNXM168464; sabiorkM:29210)
- methanol (MNXM729799; chebi:17790), CH4O, charge 0, SMILES [H]OC([H])([H])[H]
- N-Acetyl-L-m-tyrosine methyl ester (MNXM168465; sabiorkM:29211)
- H2O (WATER; mnx:WATER), H2O, charge 0, SMILES [H]O[H]

The same reaction in each source database:
- SABIO-RK: H2O + N-Acetyl-L-m-tyrosine methyl ester = Methanol + N-Acetyl-L-m-tyrosine

Names: subtilisin
EC numbers: 3.4.21.62 (subtilisin)
Source identifiers: SABIO-RK 13704
MetaNetX MNXR132255
